A lipid-related gene of Rattus norvegicus (LIPID MAPS Proteome Database).

EC Number: 2.7.8.1
Catalytic Activity: CDP-choline + 1,2-diacyl-sn-glycerol = CMP + a phosphatidylcholine.
Catalytic Activity: CDP-ethanolamine + 1,2-diacyl-sn-glycerol = CMP + a phosphatidylethanolamine.
Cofactor: Name=Mg(2+); Xref=ChEBI:CHEBI:18420; Evidence= ; Name=Mn(2+); Xref=ChEBI:CHEBI:29035; Evidence= ;
Function: Catalyzes both phosphatidylcholine and phosphatidylethanolamine biosynthesis from CDP-choline and CDP- ethanolamine, respectively. Involved in protein-dependent process of phospholipid transport to distribute phosphatidyl choline to the lumenal surface. Has a higher cholinephosphotransferase activity than ethanolaminephosphotransferase activity (By similarity)
Pathway: Phospholipid metabolism; phosphatidylcholine biosynthesis; phosphatidylcholine from phosphocholine: step 2/2.
Pathway: Phospholipid metabolism; phosphatidylethanolamine biosynthesis; phosphatidylethanolamine from ethanolamine: step 3/3.
Similarity: Belongs to the CDP-alcohol phosphatidyltransferase class-I family
Subcellular Location: Endoplasmic reticulum membrane {ECO:0000250}; Multi-pass membrane protein . Nucleus membrane {ECO:0000250}; Multi-pass membrane protein .
KEGG pathways: Ether lipid metabolism; Glycerophospholipid metabolism; Metabolic pathways; Phosphatidylcholine (PC) biosynthesis, choline => PC; Phosphatidylethanolamine (PE) biosynthesis, ethanolamine => PE
Reactome pathways: Glycerophospholipid biosynthesis; Metabolism; Metabolism of lipids and lipoproteins; Phospholipid metabolism; Synthesis of PC; Synthesis of PE
GO function: diacylglycerol cholinephosphotransferase activity (IEA); ethanolaminephosphotransferase activity (IEA); metal ion binding (IEA)
GO process: phosphatidylethanolamine biosynthetic process (IEA)
GO component: endoplasmic reticulum membrane (IEA); integral component of membrane (IEA); nucleus (IEA)
Domains: CDP-alcohol phosphatidyltransferase; Choline/ethanolamine phosphotransferase

Together, these records describe Cept1, choline/ethanolamine phosphotransferase 1 (Rattus norvegicus).